Organism: Homo sapiens
Location: Cytoplasm; Endomembrane system; Golgi apparatus membrane; cytoskeleton
General function: Involved in beta-tubulin binding
Specific function: May play a role in intracellular transport of GABA(A) receptors and its interaction with the cytoskeleton
Domains: MAP1_LC3 (PF02991)

Associated metabolites
gamma-Aminobutyric acid

References
PMID 10931946, PMID 11146101, PMID 9892355, PMID 11729197, PMID 11875056, PMID 11885988

Protein: Gamma-aminobutyric acid receptor-associated protein (gene GABARAP, UniProt O95166, HMDBP10819, locus 17p13.1); also called GABA(A) receptor-associated protein, MM46